Candidate Homo sapiens genes, from OCR of the figure and alias matching: LAT, TUBB, PRC1, RHO, POLR2G, MLST8, POR, PPP2R1A

Caption: Pathway analysis of predicted potential targets to combine with MAPK/ERK inhibition, using graph analytics. Genes predicted to be potential MAPK1 combination partners are shown in circles; the red background color indicates median gene expression. MAPK1 and PKN3 are highlighted with blue. Pathways associated with these genes in the Reactome database are connected to the gene names and shown at (A) the top pathway level and also in the signal transduction pathway group at (B) the second level.
Paper: High-Throughput Architecture for Discovering Combination Cancer Therapeutics. Matt Gianni, et al. JCO Clin Cancer Inform. 2018;2:CCI.17.00054. PMC6873994, F4
Pathway figure: Predicted potential targets to combine with MAPK/ERK inhibition, using graph analytics
